Candidate Homo sapiens genes, from OCR of the figure and alias matching: TGFB3, TGFBR2, TGFB2, TGFB1, TGFBR1, S1PR1, ARG1, TGFBR3, NELFCD

Caption: Co-incubation of macrophages with melanoma cells leads to increased ARG-1 expression and, inversely, decreased iNOS expression. This is associated with increased expression of M2-related cytokines and, inversely, decreased expression of M1-related cytokines as well as TCD8+ response, leading to increased tumor growth. Whereas blocking TGF-β1 with an anti-TGF-β neutralizing antibody abolished macrophage polarization towards an M2 phenotype, antagonism of S1PR1 inhibited macrophage migration induced by S1P.
Paper: Downregulation of sphingosine kinase-1 induces protective tumor immunity by promoting M1 macrophage response in melanoma. Marguerite Mrad, et al. Oncotarget. 2016 Nov 1;7(44):71873-71886. PMC5342129, F6
Pathway figure: Downregulation of sphingosine kinase-1 induces protective tumor immunity by promoting M1 macrophage response in melanoma
